MNXR168673: reaction in the MetaNetX namespace

Reaction: N-eicosanoyl-sn-glycero-3-phosphoethanolamine + H2O = H(+) + N-eicosanoyl ethanolamine + sn-glycerol 3-phosphate
Mass and charge balanced.

The same reaction in each source database:
- Rhea 45440: N-eicosanoyl-sn-glycero-3-phosphoethanolamine + H2O = N-eicosanoyl ethanolamine + sn-glycerol 3-phosphate + H(+)
